A KEGG ortholog group

Reactions catalysed
  L-Arginine + H2O <=> L-Citrulline + Ammonia (R00552)

Pathways
  Arginine biosynthesis (map00220)
  Metabolic pathways (map01100)
  Biosynthesis of secondary metabolites (map01110)

Functional classification
  Enzymes > 3. Hydrolases > 3.5  Acting on carbon-nitrogen bonds, other than peptide bonds > 3.5.3  In linear amidines > 3.5.3.6  this ortholog

Name of this ortholog: arginine deiminase
KEGG ortholog K01478
Symbol: arcA
EC: 3.5.3.6

Genes in model organisms
  Mycobacterium tuberculosis H37Rv: arcA
  Pseudomonas aeruginosa PAO1: arcA

Cross-references
  COG: COG2235
  GO: 0016990

References
  Ruepp A and Soppa J. Fermentative arginine degradation in Halobacterium salinarium (formerly Halobacterium halobium): genes, gene products, and transcripts of the arcRACB gene cluster. J Bacteriol 178:4942-7 (1996) PMID:8759859
